Tabtoxin + H2O <=> Tabtoxinine-beta-lactam + L-Threonine
KEGG reaction R10891

## Equation
Tabtoxin + H2O <=> Tabtoxinine-beta-lactam + L-Threonine

## Compounds
H2O (C00001, H2O)
L-Threonine (C00188, C4H9NO3)
Tabtoxin (C20917, C11H19N3O6)
Tabtoxinine-beta-lactam (C20918, C7H12N2O4)

## Substrate-product pairs
L-Threonine / Tabtoxin (RC00064)
Tabtoxin / Tabtoxinine-beta-lactam (RC00141)

## Pathways
Monobactam biosynthesis (map00261)
Biosynthesis of secondary metabolites (map01110)

## Enzymes
(EC 3.4.-.-)

## Orthologs
putative tabtoxin peptidase (tabP, K19111)

## Comment
putative tabtoxin peptidase
